Role of miR-17 Family in the Negative Feedback Loop of Bone Morphogenetic Protein Signaling in Neuron
Role of miR-17 Family in the Negative Feedback Loop of Bone Morphogenetic Protein Signaling in Neuron. Qi Sun, et al. PLoS One. 2013;8(12):e83067. PMC3859655, F6

BMPs activate Smads via BMPRI-II complex, leading to the increase of miR-17 family, which represses BMPRII expression to prevent aberrant activation of this signaling pathway.

Possible Homo sapiens genes, matched automatically to the figure's text: SMAD4, SMAD1, MIR17
